tRNA (guanine-N(1)-)-methyltransferase TRM10 (TRM10, YOL093W, UniProt Q12400); also called tRNA methyltransferase 10

Organism: Saccharomyces cerevisiae S288C
EC: 2.1.1.221
Location: Cytoplasm. Nucleus
General function: Involved in methyltransferase activity
Specific function: Catalyzes the formation of N(1)-methylguanine at position 9 (m1G9) in cytoplasmic tRNAs

Metabolites:
S-Adenosylhomocysteine; S-Adenosylmethionine; S-Adenosyl-L-methionine

References:
PMID 8533473, PMID 9169874, PMID 14562095, PMID 14562106, PMID 12702816, PMID 15640439, PMID 18407956